Organism: Homo sapiens
Source: CORUM
Cell line: HEK293 cells
Purification: anti tag coimmunoprecipitation; molecular sieving
Reference: PMID 20797633

Subunits (5):
- CIAO1 (cytosolic iron-sulfur assembly component 1): Probable cytosolic iron-sulfur protein assembly protein CIAO1
- CIAO2B (cytosolic iron-sulfur assembly component 2B): Cytosolic iron-sulfur assembly component 2B
- ERCC2 (ERCC excision repair 2, TFIIH core complex helicase subunit): General transcription and DNA repair factor IIH helicase subunit XPD
- MMS19 (MMS19 cytosolic iron-sulfur assembly component): MMS19 nucleotide excision repair protein homolog
- SLC25A5 (solute carrier family 25 member 5): ADP/ATP translocase 2

Complex: MMXD complex
Synonyms: MMS19-MIP18-XPD complex
Functions: chromosome segregation; spindle assembly; mitotic spindle
Disease: Findings suggest that abnormalities in the function of the MMXD complex due to the XPD mutations lead to aneuploidy and/or cell death, contributing at least partly to the phenotypes such as a high incidence of skin tumors in XP6BE and XPCS-2 patients.
